HPS1: pathway-derived functional interactions
Reactome functional interaction network. Organism: Homo sapiens.

HPS1 acts on [catalysis] CHM, CHML, GDI1, GDI2, RAB32, RAB38.
HPS1 is functionally linked, without direction, to [same complex] HPS4.